NrdR regulon
Nocardia farcinica IFM 10152, RegPrecise 3

Biological process: Deoxyribonucleotide biosynthesis
Effector: Deoxyribonucleotides
Regulator family: NrdR
Regulator locus tag: nfa37980
Regulog: NrdR - Nocardiaceae
Regulator type: Transcription factor
Regulation mode: repressor
Size: 4 genes in 2 operons
Method: comparative genomics reconstruction; positions are relative to the first gene's start codon

Regulated operons:
Operon nrdH-nrdI-nrdEF
  Sites: TCGCAACATGTCGTGT at -223 (score 3.8); CCACTAGGTGTAGTGT at -191 (score 4.9)
  nrdH (nfa43090): Glutaredoxin-like protein NrdH, required for reduction of Ribonucleotide reductase class Ib
  nrdI (nfa43080): Ribonucleotide reduction protein NrdI
  nrdEF (nfa43070): Ribonucleotide reductase of class Ib (aerobic), alpha subunit (EC 1.17.4.1) / Ribonucleotide reductase of class Ib (aerobic), beta subunit (EC 1.17.4.1)
Operon nrdF
  Sites: ACACAACACCTTGTGT at -124 (score 4.5); ACACAACGAGTAGTGT at -92 (score 4.1)
  nrdF (nfa42980): Ribonucleotide reductase of class Ib (aerobic), beta subunit (EC 1.17.4.1)
